Text mining of the figure suggests these Homo sapiens genes: PIK3R5, CGB3, SMAD5, PIK3CD, PIK3R4, PIK3CB, IGF1, SMAD1, CGA, AKT2, SMAD3, SMAD4, PIK3CA, SMAD2, PIK3CG, PIK3R3, PIK3R6, VIT, AKT1, SMAD7, SMAD9, SMAD6, AKT3, TGFB3, TGFB1, TGFB2

Caption: Potential mechanisms of hCG action on leiomyomal cells. hCG: (I) may activate the TGF-β/Smad pathway; (II) may interact with the Vitamin D signaling; and (III) may affect the IGF-I-induced cell proliferation. hCG: human chorionic gonadotropin; Vit D: vitamin D; TGF-β: transforming growth factor-β; IGF-I: insulin growth factor I.
Paper: Human Chorionic Gonadotrophin as a Possible Mediator of Leiomyoma Growth during Pregnancy: Molecular Mechanisms. Veronica Sarais, et al. Int J Mol Sci. 2017 Sep;18(9):2014. PMC5618662, Figure 3
Pathway figure: Mechanisms of hCG action on leiomyomal cells
